RABGEF1
Organism: Homo sapiens
Identifier: Q9UJ41
Protein name: Rab5 GDP/GTP exchange factor

Regulation collected from pathway and interaction resources:
1. RABEP1 (Rab GTPase-binding effector protein 1) activates RABGEF1 [BioGRID, DIP, HINT, HPRD, IntAct, Lit-BM-17, SIGNOR; PMID 11452015, 9323142, 17450153, 24957337, 33961781, 35271311, 12505986, 10720461, 17341663, 26430212]
2. AP1B1+AP1G1+AP1M1+AP1S1+CHEBI:17526+CLTA+CLTB+CLTC+CLTCL1 complex activates RABGEF1 [SIGNOR; PMID 27411398]
3. Binding partners, no direction known: AP1G1 [HPRD, SPIKE; PMID 15143060]; GGA1 [HINT, HPRD, Lit-BM-17; PMID 12505986, 15143060]; GGA2 [HPRD, SPIKE; PMID 12505986]; KXD1 [HPRD, InnateDB; PMID 16189514]; RAB21 [DIP, HINT, Lit-BM-17; PMID 17450153, 33961781]; RAB4A [HPRD, SPIKE; PMID 11788822, 16189514]; RNF11 [HPRD, SPIKE; PMID 15231748, 16189514]; RPS27A [HPRD, SPIKE; PMID 15143060]; UBB [HPRD, IntAct; PMID 16499958]; UBC [BioGRID, HINT; PMID 16407276, 21356307, 16499958, 17341663, 22428841, 28082312, 28190767, 29360040]; YWHAB [DOMINO, HINT, HPRD, IntAct, SPIKE; PMID 15324660, 17353931, 33961781]; YWHAG [DOMINO, HINT, IntAct, SPIKE; PMID 15324660, 17353931, 33961781]

Intercellular roles and location: intracellular